Text mining of the figure suggests these Homo sapiens genes: GIP, TKT, RPE, GAPDH, CS, CIT, MAL, HLA-DRB1

Caption: Pathway regulation by CsrA.
Paper: Metabolic Regulation of a Bacterial Cell System with Emphasis on Escherichia coli Metabolism. Kazuyuki Shimizu. ISRN Biochem. 2013;2013:645983. PMC4393010, F12
Pathway figure: Pathway regulation by CsrA
